Kinetic measurements of one enzymatic reaction (part 2 of 2)
Methanothermobacter thermautotrophicus: malate dehydrogenase [NAD(P)+] (EC 1.1.1.299).
  - forward direction; pH 9, 60 °C; Km(L-Malate) 0.001 M, concentration(NAD+) 0.0005 M
Methanothermobacter thermautotrophicus: malate dehydrogenase [NAD(P)+] (EC 1.1.1.299), mdh (D9PVI7). Source: Two malate dehydrogenases in Methanobacterium thermoautotrophicum (PMID 9639601).
  - forward direction; pH 9, 60 °C; concentration(L-Malate) 0.05 M, Km(NAD+) 0.0005 M
  - reverse direction; pH 7.6, 60 °C; concentration(Oxaloacetate) 0.0004 M, Km(NADH) 9e-05 M
  - reverse direction; pH 7.6, 60 °C; Km(Oxaloacetate) 3e-05 M, concentration(NADH) 0.0002 M
Methanothermobacter thermautotrophicus: malate dehydrogenase (EC 1.1.1.37). Source: Two malate dehydrogenases in Methanobacterium thermoautotrophicum (PMID 9639601).
  - reverse direction; pH 7.6, 60 °C; Km(NADH) 8e-05 M, concentration(Oxaloacetate) 0.0004 M
  - reverse direction; pH 7.6, 60 °C; Km(Oxaloacetate) 4e-05 M, concentration(NADH) 0.0002 M
  - forward direction; pH 9, 60 °C; concentration(L-Malate) 0.05 M, Km(NAD+) 0.00011 M
  - forward direction; pH 9, 60 °C; concentration(NAD+) 0.0005 M, Km(L-Malate) 0.0004 M
Methanothermus fervidus: malate dehydrogenase (EC 1.1.1.37), mdh (P16142). Source: Identification of an Archaeal 2-Hydroxy Acid Dehydrogenase Catalyzing Reactions Involved in Coenzyme Biosynthesis in Methanoarchaea (PMID 10850983).
  - reverse direction; rate law Michaelis-Menten; recombinant; pH 8, 70 °C; Vmax/Km(Oxaloacetate) 4000 s^-1 g^-1, Vmax 0.00045 ± 2.667e-05 mol s^-1 g^-1, Km(Oxaloacetate) 0.00011 ± 2.7e-05 M, concentration(NADH) 0.0003 M, concentration(Oxaloacetate) 0 to 0.008 M
  - forward direction; rate law Michaelis-Menten; recombinant; pH 9.5, 70 °C; concentration(NAD+) 0.001 M, Km(L-Malate) 5e-05 ± 0.00012 M, Vmax/Km(L-Malate) 616.7 s^-1 g^-1, concentration(L-Malate) 0 to 0.008 M, Vmax 3.167e-05 ± 1.067e-06 mol s^-1 g^-1
Mycobacterium bovis: malate dehydrogenase (EC 1.1.1.37), mdh (A1KI28). Source: Variant tricarboxylic acid cycle in Mycobacterium tuberculosis: identification of alpha-ketoglutarate decarboxylase (PMID 16027371).
  - reverse direction
Mycobacterium tuberculosis: malate dehydrogenase (EC 1.1.1.37), mdh (P9WK13). Source: Variant tricarboxylic acid cycle in Mycobacterium tuberculosis: identification of alpha-ketoglutarate decarboxylase (PMID 16027371).
  - reverse direction
Pisum sativum: malate dehydrogenase (EC 1.1.1.37). Source: Malate Dehydrogenases of Pisum sativum: Tissue Distribution and Properties of the Particulate Forms (PMID 16658469).
  - reverse direction; tissue root; rate law Michaelis-Menten; pH 6, 25 °C; concentration(NADH) 9.4e-05 M, concentration(Oxaloacetate) 1e-06 to 0.01 M, Km(Oxaloacetate) 9.6e-06 M
  - reverse direction; tissue root; rate law Michaelis-Menten; pH 7.5, 25 °C; concentration(NADH) 9.4e-05 M, Km(Oxaloacetate) 3.8e-05 M, concentration(Oxaloacetate) 1e-06 to 0.01 M
  - reverse direction; tissue root; rate law Michaelis-Menten; pH 9, 25 °C; Km(Oxaloacetate) 0.000128 M, concentration(NADH) 9.4e-05 M, concentration(Oxaloacetate) 1e-06 to 0.01 M
  - reverse direction; tissue leaf; rate law Michaelis-Menten; pH 6, 25 °C; concentration(NADH) 9.4e-05 M, Km(Oxaloacetate) 9.3e-06 M, concentration(Oxaloacetate) 1e-06 to 0.01 M
  - reverse direction; tissue leaf; rate law Michaelis-Menten; pH 7.5, 25 °C; Km(Oxaloacetate) 3.2e-05 M, concentration(NADH) 9.4e-05 M, concentration(Oxaloacetate) 1e-06 to 0.01 M
  - reverse direction; tissue leaf; rate law Michaelis-Menten; pH 9, 25 °C; concentration(Oxaloacetate) 1e-06 to 0.01 M, concentration(NADH) 9.4e-05 M, Km(Oxaloacetate) 0.000102 M
  - reverse direction; tissue leaf; rate law Michaelis-Menten; pH 6, 25 °C; concentration(Oxaloacetate) 1e-06 to 0.01 M, Km(Oxaloacetate) 3.4e-05 M, concentration(NADH) 9.4e-05 M
  - reverse direction; tissue leaf; rate law Michaelis-Menten; pH 7.5, 25 °C; Km(Oxaloacetate) 6e-05 M, concentration(Oxaloacetate) 1e-06 to 0.01 M, concentration(NADH) 9.4e-05 M
  - reverse direction; tissue leaf; rate law Michaelis-Menten; pH 9, 25 °C; Km(Oxaloacetate) 0.00013 M, concentration(Oxaloacetate) 1e-06 to 0.01 M, concentration(NADH) 9.4e-05 M
Plasmodium falciparum: malate dehydrogenase (EC 1.1.1.37), Q6VVP7. Source: An alpha-proteobacterial type malate dehydrogenase may complement LDH function in Plasmodium falciparum. Cloning and biochemical characterization of the enzyme (PMID 15317584).
  - forward direction; rate law Michaelis-Menten; recombinant; pH 10.2; concentration(NAD+) 0.0005 M, Vmax 0.009517 ± 0.0006333 mol s^-1 g^-1, kcat/Km(L-Malate) 1.8e+05 M^-1 s^-1, kcat 250 ± 19 s^-1, Km(L-Malate) 0.00135 ± 2.4e-05 M
  - forward direction; rate law Michaelis-Menten; recombinant; pH 10.2; kcat/Km(NAD+) 9.8e+05 M^-1 s^-1, Km(NAD+) 0.000152 ± 1.3e-05 M, concentration(L-Malate) 0.02 M, kcat 150 ± 20 s^-1, Vmax 0.00845 ± 0.0007167 mol s^-1 g^-1
  - reverse direction; rate law Michaelis-Menten; recombinant; pH 7.5; Km(Oxaloacetate) 3e-05 ± 1e-06 M, kcat 960 ± 68 s^-1, kcat/Km(Oxaloacetate) 3.2e+07 M^-1 s^-1, Vmax 0.06095 ± 0.0075 mol s^-1 g^-1, concentration(NADH) 0.0002 M
  - reverse direction; rate law Michaelis-Menten; recombinant; pH 7.5; concentration(Oxaloacetate) 0.00025 M, Km(NADH) 3.6e-05 ± 2e-06 M, kcat 950 ± 79 s^-1, kcat/Km(NADH) 2.6e+07 M^-1 s^-1, Vmax 0.08117 ± 0.006633 mol s^-1 g^-1
  - reverse direction; inhibited by Gossypol
Saccharomyces cerevisiae: malate dehydrogenase (EC 1.1.1.37).
  - forward direction; pH 7.5; Km(NAD+) 5.9e-05 M, Vmax 0.0007333 katal g^-1, concentration(unknown compound) 0.00015 mg/ml, concentration(NAD+) 0.001 M, concentration(L-Malate) 0 to 0.0002 M
Saccharomyces cerevisiae: malate dehydrogenase (EC 1.1.1.37), MDH2 (P22133). Source: Physical and genetic interactions of cytosolic malate dehydrogenase with other gluconeogenic enzymes (PMID 12730240).
  - reverse direction; pH 7.5; concentration(NADH) 0.0004 M, concentration(Oxaloacetate) 0 to 0.0003 M, Km(Oxaloacetate) 7.5e-05 M, concentration(unknown compound) 0.00015 mg/ml, Vmax 0.005733 katal g^-1
  - reverse direction
  - reverse direction; pH 7.5; Km(NADH) 9.5e-05 M, concentration(unknown compound) 0.00015 mg/ml, concentration(Oxaloacetate) 0.00035 M, Vmax 0.005883 katal g^-1, concentration(NADH) 0 to 0.0002 M
  - forward direction; pH 7.5; concentration(NAD+) 0 to 0.001 M, concentration(L-Malate) 0.05 M, Km(NAD+) 8.3e-05 M, Vmax 0.007667 katal g^-1, concentration(unknown compound) 0.00015 mg/ml
  - forward direction
Schistosoma mansoni: malate dehydrogenase (EC 1.1.1.37), P37227. Source: Enzymatic differences between hycanthone-resistant and sensitive strains of Schistosoma mansoni (PMID 2957147).
  - forward direction; inhibited by Hycanthone; rate law Noncompetitive inhibition; Km(L-Malate) 0.00044 M
  - forward direction; inhibited by Hycanthone; rate law Noncompetitive inhibition; Km(NAD+) 3.5e-05 M
  - forward direction; inhibited by Hycanthone; rate law Noncompetitive inhibition; Km(NAD+) 3.1e-05 M
  - forward direction; inhibited by Hycanthone; rate law Noncompetitive inhibition; Km(L-Malate) 8e-05 M
Sphyraena idiastes: malate dehydrogenase (EC 1.1.1.37).
  - reverse direction; rate law Michaelis-Menten; pH 7.5, 20 °C; concentration(NADH) 0.0002 M, concentration(H+) 5e-06 to 0.0002 M, Km(H+) 3.02e-05 ± 1.8e-06 M
  - reverse direction; rate law Michaelis-Menten; pH 7.5, 20 °C; concentration(NADH) 1.5e-05 to 8e-05 M, concentration(Oxaloacetate) 0.0002 M, Km(NADH) 2.14e-05 ± 1.3e-06 M
  - reverse direction; rate law Michaelis-Menten; pH 7.5, 20 °C; Km(Oxaloacetate) 1.35e-05 ± 6e-07 M, concentration(Oxaloacetate) 5e-06 to 0.0002 M, concentration(NADH) 0.0002 M
  - reverse direction; rate law Michaelis-Menten; pH 7.5, 20 °C; concentration(NADH) 1.5e-05 to 8e-05 M, concentration(Oxaloacetate) 0.0002 M, Km(NADH) 2.44e-05 ± 1.3e-06 M
  - reverse direction; rate law Michaelis-Menten; recombinant; pH 7.5, 20 °C; concentration(Oxaloacetate) 5e-06 to 0.0002 M, Km(Oxaloacetate) 3.9e-05 ± 1.3e-06 M, concentration(NADH) 0.0002 M
  - reverse direction; rate law Michaelis-Menten; recombinant; pH 7.5, 20 °C; concentration(Oxaloacetate) 5e-06 to 0.0002 M, concentration(NADH) 0.0002 M, Km(Oxaloacetate) 1.13e-05 ± 4e-07 M
  - reverse direction; rate law Michaelis-Menten; recombinant; pH 7.5, 20 °C; Km(NADH) 1.34e-05 ± 5e-07 M, concentration(NADH) 1.5e-05 to 8e-05 M, concentration(Oxaloacetate) 0.0002 M
Sphyraena idiastes: malate dehydrogenase (EC 1.1.1.37), cMDH-S (Q90YZ9). Source: Phylogenetic relationships and biochemical properties of the duplicated cytosolic and mitochondrial isoforms of malate dehydrogenase from a teleost fish, Sphyraena idiastes (PMID 11734904).
  - reverse direction; tissue white muscle; rate law Michaelis-Menten; recombinant; pH 7.5, 20 °C; concentration(Oxaloacetate) 0.0002 M, concentration(NADH) 1.5e-05 to 8e-05 M, Km(NADH) 2.07e-05 ± 1e-06 M
Spinacia oleracea: malate dehydrogenase (EC 1.1.1.37). Source: Malate dehydrogenases of leaf tissue from Spinacia oleracea: properties of three isoenzymes (PMID 5114926).
  - reverse direction; tissue leaf; rate law Michaelis-Menten; pH 6, 30 °C; Km(Oxaloacetate) 2.9e-05 M, concentration(Oxaloacetate) 1e-06 to 0.01 M, concentration(NADH) 9.4e-05 M
  - reverse direction; tissue leaf; rate law Michaelis-Menten; pH 7.5, 30 °C; concentration(NADH) 9.4e-05 M, Km(Oxaloacetate) 5.8e-05 M, concentration(Oxaloacetate) 1e-06 to 0.01 M
  - reverse direction; tissue leaf; rate law Michaelis-Menten; pH 9, 30 °C; concentration(Oxaloacetate) 1e-06 to 0.01 M, concentration(NADH) 9.4e-05 M, Km(Oxaloacetate) 0.00061 M
  - reverse direction; tissue leaf; rate law Michaelis-Menten; pH 6, 30 °C; concentration(Oxaloacetate) 1e-06 to 0.01 M, concentration(NADH) 9.4e-05 M, Km(Oxaloacetate) 1.8e-05 M
  - reverse direction; tissue leaf; rate law Michaelis-Menten; pH 7.5, 30 °C; Km(Oxaloacetate) 3.9e-05 M, concentration(NADH) 9.4e-05 M, concentration(Oxaloacetate) 1e-06 to 0.01 M
  - reverse direction; tissue leaf; rate law Michaelis-Menten; pH 9, 30 °C; concentration(Oxaloacetate) 1e-06 to 0.01 M, concentration(NADH) 9.4e-05 M, Km(Oxaloacetate) 0.00056 M
  - reverse direction; tissue leaf; rate law Michaelis-Menten; pH 6, 30 °C; Km(Oxaloacetate) 3.3e-06 M, concentration(Oxaloacetate) 1e-06 to 0.01 M, concentration(NADH) 9.4e-05 M
  - reverse direction; tissue leaf; rate law Michaelis-Menten; pH 7.5, 30 °C; Km(Oxaloacetate) 4.1e-05 M, concentration(NADH) 9.4e-05 M, concentration(Oxaloacetate) 1e-06 to 0.01 M
  - reverse direction; tissue leaf; rate law Michaelis-Menten; pH 9, 30 °C; concentration(Oxaloacetate) 1e-06 to 0.01 M, concentration(NADH) 9.4e-05 M, Km(Oxaloacetate) 6e-05 M
  - forward direction; tissue leaf; rate law Michaelis-Menten; pH 8.5, 30 °C; concentration(NAD+) 0.0015 M, Km(L-Malate) 0.000772 M
  - forward direction; tissue leaf; rate law Michaelis-Menten; pH 8.5, 30 °C; Km(L-Malate) 0.0059 M, concentration(NAD+) 0.0015 M
  - forward direction; tissue leaf; rate law Michaelis-Menten; pH 8.5, 30 °C; Km(L-Malate) 0.00284 M, concentration(NAD+) 0.0015 M
  - forward direction; tissue leaf; rate law Michaelis-Menten; pH 8.5, 30 °C; concentration(L-Malate) 0.01 M, Km(NAD+) 0.000232 M
  - forward direction; tissue leaf; rate law Michaelis-Menten; pH 8.5, 30 °C; concentration(L-Malate) 0.01 M, Km(NAD+) 0.000574 M
  - forward direction; tissue leaf; rate law Michaelis-Menten; pH 8.5, 30 °C; concentration(L-Malate) 0.01 M, Km(NAD+) 0.000364 M
  - reverse direction; tissue leaf; rate law Michaelis-Menten; pH 7.5, 30 °C; Km(NADH) 1.56e-05 M, concentration(Oxaloacetate) 0.00075 M
  - reverse direction; tissue leaf; rate law Michaelis-Menten; pH 7.5, 30 °C; Km(NADH) 4.77e-05 M, concentration(Oxaloacetate) 0.00075 M
  - reverse direction; tissue leaf; rate law Michaelis-Menten; pH 7.5, 30 °C; concentration(Oxaloacetate) 0.00075 M, Km(NADH) 2.4e-05 M
Sus scrofa: malate dehydrogenase (EC 1.1.1.37).
  - reverse direction; rate law Michaelis-Menten; pH 7.5, 20 °C; Km(Oxaloacetate) 8.3e-06 ± 6e-07 M, concentration(Oxaloacetate) 5e-06 to 0.0002 M, concentration(NADH) 0.0002 M
  - reverse direction; rate law Michaelis-Menten; pH 7.5, 20 °C; concentration(NADH) 1.5e-05 to 8e-05 M, concentration(Oxaloacetate) 0.0002 M, Km(NADH) 2.05e-05 ± 1.3e-06 M
  - reverse direction; rate law Michaelis-Menten; pH 7.5, 20 °C; concentration(NADH) 1.5e-05 to 8e-05 M, Km(NADH) 1.45e-05 ± 8e-07 M, concentration(Oxaloacetate) 0.0002 M
  - reverse direction; rate law Competitive inhibition; pH 8, 25 °C; concentration(Oxaloacetate) 0.0001 M, concentration(NADH) 3.3e-06 to 2e-05 M, Ki(ADPribose) 0.000114 M, concentration(ADPribose) 0 to 0.002 M
  - forward direction; rate law Ordered Bi Bi; pH 8, 25 °C; Ki(NAD+) 0.0009 M, Km(NAD+) 0.0003 M, Km(Oxaloacetate) 4e-05 M, kcat 583.3 s^-1, Ki(NADH) 5e-06 M, Km(L-Malate) 0.0008 M, Km(NADH) 1.6e-05 M, kcat 166.7 s^-1
  - forward direction; rate law Ordered Bi Bi; pH 8, 25 °C; Km(NAD+) 4.9e-05 M, Km(NADH) 2.5e-06 M, Km(L-Malate) 0.00177 M, kcat 300 s^-1, kcat 166.7 s^-1, Ki(NAD+) 0.000177 M, Ki(NADH) 3.4e-06 M, Km(Oxaloacetate) 3.2e-05 M
Sus scrofa: malate dehydrogenase (EC 1.1.1.37), MDH2 (P00346). Source: Phylogenetic relationships and biochemical properties of the duplicated cytosolic and mitochondrial isoforms of malate dehydrogenase from a teleost fish, Sphyraena idiastes (PMID 11734904).
  - reverse direction; rate law Michaelis-Menten; pH 7.5, 20 °C; concentration(Oxaloacetate) 5e-06 to 0.0002 M, concentration(NADH) 0.0002 M, Km(Oxaloacetate) 3.48e-05 ± 1.5e-06 M
Sus scrofa: malate dehydrogenase (EC 1.1.1.37), MDH2 (P00346). Source: An alpha-proteobacterial type malate dehydrogenase may complement LDH function in Plasmodium falciparum. Cloning and biochemical characterization of the enzyme (PMID 15317584).
  - reverse direction; tissue heart; inhibited by Gossypol; concentration(Gossypol) 4.5e-07 to 0.00025 M, IC50(Gossypol) 2.4e-06 ± 1.1e-06 M
Sus scrofa: malate dehydrogenase (EC 1.1.1.37), MDH1 (P11708). Source: An alpha-proteobacterial type malate dehydrogenase may complement LDH function in Plasmodium falciparum. Cloning and biochemical characterization of the enzyme (PMID 15317584).
  - reverse direction; tissue heart; inhibited by Gossypol; IC50(Gossypol) 2.9e-06 ± 9e-07 M, concentration(Gossypol) 4.5e-07 to 0.00025 M
Sus scrofa: malate dehydrogenase (EC 1.1.1.37), MDH1 (P11708). Source: Kinetic Studies on Pig Heart Cytoplasmic Malate Dehydrogenase (PMID 234957).
  - reverse direction; tissue heart; concentration(Oxaloacetate) 3.6e-06 to 0.0001 M, rate const. 3.5e+07 mol^-1 s^-1, concentration(Enzyme) 8e-07 M, rate const. 4650 s^-1, rate const. 214 s^-1, rate const. 2.6e+05 mol^-1 s^-1, rate const. 3.4e+07 mol^-1 s^-1, rate const. 1400 s^-1, rate const. 26 s^-1, concentration(NADH) 8.7e-07 to 0.0001 M, rate const. 5.7e+05 mol^-1 s^-1
  - reverse direction; tissue heart; rate law Sequential ordered Bi Bi; pH 6.5, 15 °C; concentration(Oxaloacetate) 3.6e-06 to 0.0001 M, Kd(NADH) 1e-06 M, Km(NADH) 4e-06 to 6e-06 M, concentration(NADH) 8.7e-07 to 0.0001 M, Kd(Oxaloacetate) 1.5e-06 M
  - forward direction; tissue heart; pH 7.5, 15 °C; Km(L-Malate) 0.00015 M, concentration(NAD+) 0 to 0.0005 M, Km(NAD+) 5.5e-05 M, Km(NAD+) 9.8e-05 M, Km(L-Malate) 0.000185 M, concentration(L-Malate) 0 to 0.002 M
Talaromyces emersonii: malate dehydrogenase (EC 1.1.1.37), mdh1 (Q8TG27). Source: Mitochondrial malate dehydrogenase from the thermophilic, filamentous fungus Talaromyces emersonii (PMID 15265031).
  - reverse direction; tissue mycelium; rate law Michaelis-Menten; recombinant; pH 7.4, 30 °C; concentration(NADH) 0.0002 M, Km(Oxaloacetate) 2.2e-05 M, kcat 8.1e+04 s^-1, Vmax 0.05167 mol s^-1 g^-1, kcat/Km(Oxaloacetate) 5.1e+09 M^-1 s^-1, concentration(Oxaloacetate) 0 to 0.006 M
  - reverse direction; tissue mycelium; rate law Michaelis-Menten; recombinant; pH 7.4, 30 °C; Vmax 0.08667 mol s^-1 g^-1, Km(NADH) 2.9e-05 M, kcat 9e+04 s^-1, concentration(Oxaloacetate) 5e-05 M, concentration(NADH) 0 to 0.0002 M, kcat/Km(NADH) 4.8e+09 M^-1 s^-1
  - forward direction; tissue mycelium; rate law Michaelis-Menten; recombinant; pH 7.4, 30 °C; kcat/Km(L-Malate) 2.44e+06 M^-1 s^-1, concentration(L-Malate) 0 to 0.01 M, Km(L-Malate) 0.001 M, Vmax 0.002917 mol s^-1 g^-1, concentration(NAD+) 0.001 M, kcat 3500 s^-1
  - forward direction; tissue mycelium; rate law Michaelis-Menten; recombinant; pH 7.4, 30 °C; kcat 3100 s^-1, concentration(NAD+) 0 to 0.001 M, kcat/Km(NAD+) 2.74e+07 M^-1 s^-1, Km(NAD+) 0.00013 M, Vmax 0.002083 mol s^-1 g^-1, concentration(L-Malate) 0.01 M
Talaromyces emersonii: malate dehydrogenase (EC 1.1.1.37), mdh1 (Q8X1C8). Source: Mitochondrial malate dehydrogenase from the thermophilic, filamentous fungus Talaromyces emersonii (PMID 15265031).
  - reverse direction; tissue mycelium; rate law Michaelis-Menten; pH 7.4, 30 °C; concentration(Oxaloacetate) 0 to 0.006 M, Vmax 0.065 mol s^-1 g^-1, concentration(NADH) 0.0002 M, kcat/Km(Oxaloacetate) 4.5e+09 M^-1 s^-1, Km(Oxaloacetate) 2e-05 M, kcat 9.1e+04 s^-1
  - reverse direction; tissue mycelium; rate law Michaelis-Menten; pH 7.4, 30 °C; concentration(Oxaloacetate) 5e-05 M, kcat/Km(NADH) 4.4e+09 M^-1 s^-1, Km(NADH) 2.5e-05 M, concentration(NADH) 0 to 0.0002 M, Vmax 0.07833 mol s^-1 g^-1, kcat 1.1e+05 s^-1
  - forward direction; tissue mycelium; rate law Michaelis-Menten; pH 7.4, 30 °C; kcat/Km(L-Malate) 2.32e+06 M^-1 s^-1, concentration(NAD+) 0.001 M, Vmax 0.002083 mol s^-1 g^-1, concentration(L-Malate) 0 to 0.01 M, Km(L-Malate) 0.00125 M, kcat 2900 s^-1
  - forward direction; tissue mycelium; rate law Michaelis-Menten; pH 7.4, 30 °C; kcat 2770 s^-1, concentration(NAD+) 0 to 0.001 M, concentration(L-Malate) 0.01 M, Vmax 0.001967 mol s^-1 g^-1, kcat/Km(NAD+) 2.3e+07 M^-1 s^-1, Km(NAD+) 0.00012 M
Thermosulfidibacter takaii: malate dehydrogenase (EC 1.1.1.37), mdh (A0A0S3QTC6). Source: A primordial and reversible TCA cycle in a facultatively chemolithoautotrophic thermophile (PMID 29420286).
  - reverse direction; recombinant; 70 °C; Km(Oxaloacetate) 2.01e-05 ± 6.2e-06 M, concentration(Oxaloacetate) 0 to 0.0001 M, kcat/Km(Oxaloacetate) 4.33e+07 M^-1 s^-1, concentration(unknown compound) 3.3e-06 mg/ml, concentration(NADH) 0.0002 M, Vmax 0.02583 ± 0.002583 mol s^-1 g^-1, kcat 871 ± 87 s^-1
Thermus thermophilus: malate dehydrogenase (EC 1.1.1.37).
  - reverse direction; rate law Michaelis-Menten; recombinant; pH 7, 30 °C; Km(NADH) 2.4e-06 ± 6e-07 M, kcat 122.4 ± 5.8 s^-1, concentration(Oxaloacetate) 5e-05 M, kcat/Km(NADH) 6.11e+07 M^-1 s^-1, concentration(NADH) 2e-06 to 0.0002 M
  - reverse direction; rate law Michaelis-Menten; recombinant; pH 7, 30 °C; concentration(NADH) 0.001 M, kcat/Km(Oxaloacetate) 4.89e+07 M^-1 s^-1, kcat 146.7 ± 7.5 s^-1, Km(Oxaloacetate) 3e-06 ± 5e-07 M
Thermus thermophilus: malate dehydrogenase (EC 1.1.1.37), mdh (P10584). Source: Structural basis for cold adaptation. Sequence, biochemical properties, and crystal structure of malate dehydrogenase from a psychrophile Aquaspirillium arcticum (PMID 10206992).
  - reverse direction; rate law Michaelis-Menten; pH 7.5, 37 °C; kcat 419 ± 33 s^-1, concentration(NADH) 5e-06 to 0.0002 M, Km(NADH) 1.4e-05 ± 4e-06 M, kcat/Km(NADH) 3e+07 M^-1 s^-1, concentration(Oxaloacetate) 0.0005 M
Thermus thermophilus: malate dehydrogenase (EC 1.1.1.37), mdh (P10584). Source: Physicochemical and catalytic properties of thermostable malate dehydrogenase from an extreme thermophile Thermus flavus AT-62 (PMID 6769486).
  - reverse direction; pH 7, 30 °C; concentration(Oxaloacetate) 0.00033 M, Km(NADH) 6e-06 M
  - reverse direction; pH 7, 30 °C; concentration(NADH) 0.00015 M, Km(Oxaloacetate) 9.8e-06 M
  - reverse direction; pH 7, 60 °C; concentration(Oxaloacetate) 0.00033 M, Km(NADH) 2e-05 M
  - reverse direction; pH 7, 60 °C; Km(Oxaloacetate) 3e-05 M, concentration(NADH) 0.00015 M
  - forward direction; pH 10, 30 °C; concentration(L-Malate) 0.006 M, Km(NAD+) 1.9e-05 M
  - forward direction; pH 10, 30 °C; concentration(NAD+) 0.002 M, Km(L-Malate) 2.6e-05 M
  - forward direction; pH 9.3, 60 °C; Km(NAD+) 9.5e-05 M, concentration(L-Malate) 0.006 M
  - forward direction; pH 9.3, 60 °C; concentration(NAD+) 0.002 M, Km(L-Malate) 0.00014 M
Triticum aestivum: malate dehydrogenase (EC 1.1.1.37), Q6XEB8. Source: Characterization of a cytosolic malate dehydrogenase cDNA which encodes an isozyme toward oxaloacetate reduction in wheat (PMID 15388227).
  - forward direction; tissue stem; rate law Michaelis-Menten; recombinant; pH 7.5, 30 °C; Vmax 0.002722 ± 3.167e-05 mol s^-1 g^-1, Km(NAD+) 0.00069 ± 3.1e-05 M, kcat 78.82 s^-1, kcat/Km(NAD+) 1.536e+05 M^-1 s^-1, concentration(L-Malate) 0.05 M
  - reverse direction; tissue stem; rate law Michaelis-Menten; recombinant; pH 7.5, 30 °C; kcat 2027 s^-1, Km(NADH) 0.00039 ± 2.6e-05 M, kcat/Km(NADH) 9.993e+05 M^-1 s^-1, concentration(Oxaloacetate) 0.0012 M, Vmax 0.01004 ± 0.0005017 mol s^-1 g^-1
  - forward direction; tissue stem; rate law Michaelis-Menten; recombinant; pH 7.5, 30 °C; kcat 78.82 s^-1, kcat/Km(L-Malate) 2.233e+04 M^-1 s^-1, concentration(NAD+) 0.0025 M, Vmax 0.002023 ± 3.833e-05 mol s^-1 g^-1, Km(L-Malate) 0.00353 ± 0.00024 M
  - reverse direction; tissue stem; rate law Michaelis-Menten; recombinant; pH 7.5, 30 °C; Vmax 0.05197 ± 0.001288 mol s^-1 g^-1, Km(Oxaloacetate) 0.00323 ± 0.00015 M, kcat 2027 s^-1, kcat/Km(Oxaloacetate) 6.276e+05 M^-1 s^-1, concentration(NADH) 0.000225 M
Zea mays: malate dehydrogenase (EC 1.1.1.37). Source: Malic dehydrogenases in corn root tips (PMID 5671063).
  - reverse direction; tissue root tip; rate law Michaelis-Menten; pH 6.5, 30 °C; Km(Oxaloacetate) 1.01e-06 M, concentration(NADH) 9.4e-05 M, concentration(Oxaloacetate) 1e-06 to 0.01 M
  - reverse direction; tissue root tip; rate law Michaelis-Menten; pH 8, 30 °C; concentration(Oxaloacetate) 1e-06 to 0.01 M, Km(Oxaloacetate) 1.37e-05 M, concentration(NADH) 9.4e-05 M
  - reverse direction; tissue root tip; rate law Michaelis-Menten; pH 9, 30 °C; Km(Oxaloacetate) 1.66e-05 M, concentration(NADH) 9.4e-05 M, concentration(Oxaloacetate) 1e-06 to 0.01 M
Zea mays: malate dehydrogenase (NADP+) (EC 1.1.1.82), P15719. Source: NADP-malate dehydrogenase from leaves of Zea mays: purification and physical, chemical, and kinetic properties (PMID 3341761).
  - reverse direction; tissue leaf; rate law Michaelis-Menten; pH 8.5, 25 °C; Km(NADH) 0.00083 M, concentration(Oxaloacetate) 0.00125 M, concentration(unknown compound) 0.0005 to 0.005 mg/ml, Vmax 0.005333 mol s^-1 g^-1, concentration(NADH) 5e-06 to 0.0027 M, specific enz. activity 0.004333 mol s^-1 g^-1
  - reverse direction; tissue leaf; rate law Michaelis-Menten; pH 8.5, 25 °C; concentration(NADH) 0.0027 M, Vmax 0.004667 mol s^-1 g^-1, specific enz. activity 0.004417 mol s^-1 g^-1, concentration(Oxaloacetate) 5e-06 to 0.0004 M, Km(Oxaloacetate) 6.1e-05 M, concentration(unknown compound) 0.0005 to 0.005 mg/ml
  - forward direction; tissue leaf; rate law Michaelis-Menten; pH 8.5, 25 °C; Vmax 0.0006667 mol s^-1 g^-1, specific enz. activity 0.0005333 mol s^-1 g^-1, concentration(unknown compound) 0.0005 to 0.005 mg/ml, Km(NAD+) 0.0008 M, concentration(L-Malate) 0.03 M, concentration(NAD+) 5e-05 to 0.01 M
  - forward direction; tissue leaf; rate law Allosteric feedback inhibition; pH 8.5, 25 °C; specific enz. activity 0.0006167 mol s^-1 g^-1, concentration(NAD+) 0.01 M, Km(L-Malate) 0.029 M, concentration(unknown compound) 0.0005 to 0.005 mg/ml, Vmax 0.001833 mol s^-1 g^-1, concentration(L-Malate) 0.002 to 0.1 M

Reaction: NAD+ + L-Malate <-> NADH + H+ + Oxaloacetate (SABIO-RK)